# Episodic mitochondrial myopathy with or without optic atrophy and reversible leukoencephalopathy
KEGG disease H02771
Category: Nervous system disease

Episodic mitochondrial myopathy with or without optic atrophy and reversible leukoencephalopathy (MEOAL) is an adolescent onset mitochondrial myopathy. It has been reported that mutations in FDX2 cause this disease. FDX2 encodes a ubiquitously expressed mitochondrial ferredoxin essential for early Fe-S cluster biogenesis.

[Genes]
  FDX2 (ferredoxin 2)

[Classification]
  Human diseases in ICD-11 classification > 08 Diseases of the nervous system > Diseases of neuromuscular junction or muscle > Primary disorders of muscles > 8C73  Mitochondrial myopathies

[Cross-references]
  ICD-11: 8C73.Y
  OMIM: 251900

[References]
  Gurgel-Giannetti J et al. A novel complex neurological phenotype due to a homozygous mutation in FDX2. Brain 141:2289-2298 (2018) doi:10.1093/brain/awy172
  Spiegel R et al. Deleterious mutation in FDX1L gene is associated with a novel mitochondrial muscle myopathy. Eur J Hum Genet 22:902-6 (2014) doi:10.1038/ejhg.2013.269
